beta-ionone
Homo sapiens, Comparative Toxicogenomics Database, MeSH C008157

Beta-ionone results in decreased expression of protein:
- CCND1, CDK2, CDK4 (PMID 15450939)
- BCL2 (PMID 23100158)

Beta-ionone results in increased cleavage of protein:
- CASP9, PARP1 (PMID 36843289)
- CASP3 (PMID 31506784)

Beta-ionone results in increased phosphorylation of protein:
- MAPK1, MAPK3 (PMID 27226631)
- STK11 (PMID 36843289)

Beta-ionone results in increased expression of protein:
- BAX (PMID 31506784)
- TYR (PMID 27226631)

Beta-ionone results in increased expression of protein modified form:
- CASP3 (PMID 23100158)

Beta-ionone results in decreased farnesylation of protein:
- LMNB1 (PMID 10203554)

Beta-ionone results in increased expression of mRNA:
- TYR (PMID 27226631)

Interactions in context:
- 3-methyladenine inhibits the reaction [beta-ionone results in decreased expression of BCL2 protein] (PMID 36843289)
- dorsomorphin inhibits the reaction [beta-ionone results in decreased expression of BCL2 protein] (PMID 36843289)
- Hydroxychloroquine inhibits the reaction [beta-ionone results in decreased expression of BCL2 protein] (PMID 36843289)
- STK11 protein affects the reaction [beta-ionone results in decreased expression of BCL2 protein] (PMID 36843289)
- [alpha-Tocopherol co-treated with beta-ionone] results in increased activity of CASP3 protein (PMID 17618090)
- 3-methyladenine inhibits the reaction [beta-ionone results in increased expression of and results in increased lipidation of MAP1LC3B protein] (PMID 36843289)
- beta-ionone results in increased expression of and results in increased lipidation of MAP1LC3B protein (PMID 36843289)
- STK11 protein affects the reaction [beta-ionone results in increased lipidation of MAP1LC3B protein] (PMID 36843289)
- beta-ionone binds to and results in increased activity of OR51E2 protein (PMID 27226631)
- 3-methyladenine inhibits the reaction [beta-ionone results in increased cleavage of PARP1 protein] (PMID 36843289)
- dorsomorphin inhibits the reaction [beta-ionone results in increased cleavage of PARP1 protein] (PMID 36843289)
- Hydroxychloroquine inhibits the reaction [beta-ionone results in increased cleavage of PARP1 protein] (PMID 36843289)
- STK11 protein affects the reaction [beta-ionone results in increased cleavage of PARP1 protein] (PMID 36843289)
- beta-ionone inhibits the reaction [Tetradecanoylphorbol Acetate results in increased expression of PTGS2 protein] (PMID 31506784)

Effects on cell and tissue processes:
- beta-ionone results in increased apoptotic process, in HL-60 Cells (PMID 10203554)
- beta-ionone results in increased apoptotic process, in Caco-2 Cells (PMID 10203554)
- beta-ionone results in increased apoptotic process, in MCF-7 Cells (PMID 31506784)
- beta-ionone results in increased apoptotic process, in Kidney, Cell Line, Tumor (PMID 36843289)
- beta-ionone results in increased autophagosome organization, in Kidney, Cell Line, Tumor (PMID 36843289)
- beta-ionone results in increased autophagy, in Kidney, Cell Line, Tumor (PMID 36843289)
- alpha-ionone inhibits the reaction [beta-ionone results in increased cAMP biosynthetic process], in Epidermis, Melanocytes, Cells, Cultured (PMID 27226631)
- beta-ionone results in increased cAMP biosynthetic process, in Epidermis, Melanocytes, Cells, Cultured (PMID 27226631)
- beta-ionone affects cell cycle, in HL-60 Cells (PMID 10203554)
- beta-ionone affects cell cycle, in Caco-2 Cells (PMID 10203554)
- beta-ionone results in decreased cell migration, in Kidney, Cell Line, Tumor (PMID 36843289)
- 3-methyladenine inhibits the reaction [beta-ionone results in decreased cell population proliferation], in Kidney, Cell Line, Tumor (PMID 36843289)
- beta-ionone results in decreased cell population proliferation, in HL-60 Cells (PMID 10203554)
- beta-ionone results in decreased cell population proliferation, in Caco-2 Cells (PMID 10203554)
- beta-ionone results in decreased cell population proliferation, in Breast, Cell Line, Tumor (PMID 10203554)
- beta-ionone results in decreased cell population proliferation, in Colon, Fibroblasts, Cell Line (PMID 10203554)
- beta-ionone results in decreased cell population proliferation, in Kidney, Cell Line, Tumor (PMID 36843289)
- STK11 protein affects the reaction [beta-ionone results in decreased cell population proliferation], in Kidney, Cell Line, Tumor (PMID 36843289)
- beta-ionone results in increased cell projection morphogenesis, in Epidermis, Melanocytes, Cells, Cultured (PMID 27226631)
- beta-ionone results in decreased cellular metabolic process, in MCF-7 Cells (PMID 31506784)
- beta-ionone results in decreased cellular metabolic process, in Kidney, Cell Line, Tumor (PMID 36843289)
- beta-ionone results in decreased DNA replication, in MCF-7 Cells (PMID 31506784)
- [beta-ionone affects mitotic cell cycle process] which results in decreased G0 to G1 transition, in MCF-7 Cells (PMID 31506784)
- beta-ionone affects mitotic cell cycle process, in MCF-7 Cells (PMID 31506784)
- [beta-ionone affects mitotic cell cycle process] which results in increased S phase, in MCF-7 Cells (PMID 31506784)
- beta-ionone results in increased negative regulation of cell population proliferation, in MCF-7 Cells (PMID 15450939)
- beta-ionone results in increased negative regulation of G1/S transition of mitotic cell cycle, in MCF-7 Cells (PMID 15450939)
- beta-ionone results in increased negative regulation of G2/M transition of mitotic cell cycle, in MCF-7 Cells (PMID 15450939)
- beta-ionone affects phosphatidylinositol 3-kinase signaling, in Stomach, Cell Line, Tumor (PMID 23100158)
- beta-ionone affects positive regulation of apoptotic process, in Stomach, Cell Line, Tumor (PMID 23100158)
- beta-ionone results in decreased positive regulation of cell population proliferation, in Epidermis, Melanocytes, Cells, Cultured (PMID 27226631)
- 2-aminoethoxydiphenyl borate inhibits the reaction [beta-ionone results in increased positive regulation of cytosolic calcium ion concentration], in Epidermis, Melanocytes, Cells, Cultured (PMID 27226631)
- alpha-ionone inhibits the reaction [beta-ionone results in increased positive regulation of cytosolic calcium ion concentration], in Epidermis, Melanocytes, Cells, Cultured (PMID 27226631)
- beta-ionone results in increased positive regulation of cytosolic calcium ion concentration, in Epidermis, Melanocytes, Cells, Cultured (PMID 27226631)
- Egtazic Acid inhibits the reaction [beta-ionone results in increased positive regulation of cytosolic calcium ion concentration], in Epidermis, Melanocytes, Cells, Cultured (PMID 27226631)
- OR51E2 protein promotes the reaction [beta-ionone results in increased positive regulation of cytosolic calcium ion concentration], in Epidermis, Melanocytes, Cells, Cultured (PMID 27226631)
- Thapsigargin inhibits the reaction [beta-ionone results in increased positive regulation of cytosolic calcium ion concentration], in Epidermis, Melanocytes, Cells, Cultured (PMID 27226631)
- alpha-ionone inhibits the reaction [beta-ionone results in increased positive regulation of melanin biosynthetic process], in Epidermis, Melanocytes, Cells, Cultured (PMID 27226631)
- beta-ionone results in increased positive regulation of melanin biosynthetic process, in Epidermis, Melanocytes, Cells, Cultured (PMID 27226631)
- N-(2-(4-bromocinnamylamino)ethyl)-5-isoquinolinesulfonamide inhibits the reaction [beta-ionone results in increased positive regulation of melanin biosynthetic process], in Epidermis, Melanocytes, Cells, Cultured (PMID 27226631)
- beta-ionone results in increased positive regulation of p38MAPK cascade, in Epidermis, Melanocytes, Cells, Cultured (PMID 27226631)
- beta-ionone inhibits the reaction [[Tetradecanoylphorbol Acetate results in increased prostaglandin secretion] which results in increased secretion of Dinoprostone], in Cell Line, Tumor (PMID 31506784)
- beta-ionone affects protein kinase B signaling, in Stomach, Cell Line, Tumor (PMID 23100158)
- beta-ionone results in decreased protein prenylation, in HL-60 Cells (PMID 10203554)
